psilocybin synthase
Rhea reaction RHEA:55568

Enzyme classification: EC 2.1.1.345, psilocybin synthase
Equation: norbaeocystin + 2 S-adenosyl-L-methionine = psilocybin + 2 S-adenosyl-L-homocysteine + 2 H(+)
Left side:
- norbaeocystin [norbaeocystin(1−)]: CHEBI:139070; formula C10H12N2O4P, charge -1; SMILES [NH3+]CCc1c[nH]c2cccc(OP(=O)([O-])[O-])c12
- 2 x S-adenosyl-L-methionine [S-adenosyl-L-methionine zwitterion]: CHEBI:59789; formula C15H23N6O5S, charge 1; SMILES C[S+](CC[C@H]([NH3+])C(=O)[O-])C[C@H]1O[C@@H](n2cnc3c(N)ncnc32)[C@H](O)[C@@H]1O
Right side:
- psilocybin [psilocybin(1−)]: CHEBI:139072; formula C12H16N2O4P, charge -1; SMILES C[NH+](C)CCc1c[nH]c2cccc(OP(=O)([O-])[O-])c12
- 2 x S-adenosyl-L-homocysteine [S-adenosyl-L-homocysteine zwitterion]: CHEBI:57856; formula C14H20N6O5S, charge 0; SMILES Nc1ncnc2c1ncn2[C@@H]1O[C@H](CSCC[C@H]([NH3+])C(=O)[O-])[C@@H](O)[C@H]1O
- 2 x H(+) [hydron]: CHEBI:15378; formula H, charge 1; SMILES [H+]
Reaction SMILES (left to right): [NH3+]CCC1=CNC2=C1C(OP(=O)([O-])[O-])=CC=C2.C[S+](CC[C@H]([NH3+])C(=O)[O-])C[C@H]1O[C@@H](N2C=NC3=C2N=CN=C3N)[C@H](O)[C@@H]1O.C[S+](CC[C@H]([NH3+])C(=O)[O-])C[C@H]1O[C@@H](N2C=NC3=C2N=CN=C3N)[C@H](O)[C@@H]1O>>C[NH+](C)CCC1=CNC2=C1/C(OP(=O)([O-])[O-])=C\C=C/2.NC1=NC=NC2=C1N=CN2[C@@H]1O[C@H](CSCC[C@H]([NH3+])C(=O)[O-])[C@@H](O)[C@H]1O.NC1=NC=NC2=C1N=CN2[C@@H]1O[C@H](CSCC[C@H]([NH3+])C(=O)[O-])[C@@H](O)[C@H]1O.[H+].[H+]
Status: approved, chemically balanced.
Gene Ontology function: GO:0140381 4-hydroxytryptamine 4-phosphate methyltransferase activity
Cross-references: MetaCyc RXN-19093; KEGG R11934
Comment: Multi-step reaction: RHEA:55572 and RHEA:55576

Enzymes curated in Swiss-Prot (2 proteins, 2 organisms):
- Psilocybe cubensis (Psychedelic mushroom) (Stropharia cubensis): psiM, Psilocybin synthase (P0DPA9; physiological direction left-to-right; experimental; PMID:28763571, PMID:31150155, PMID:38548735, PMID:39413044)
- Psilocybe cyanescens: psiM, Psilocybin synthase (A0A286LEZ7; physiological direction left-to-right; by similarity)

Literature: PMID:28763571, PMID:39413044
